4-(5-benzo(1,3)dioxol-5-yl-4-pyridin-2-yl-1H-imidazol-2-yl)benzamide (part 16 of 119)
Homo sapiens, Comparative Toxicogenomics Database, MeSH C459179

- [NOG protein co-treated with Valproic Acid co-treated with dorsomorphin co-treated with 4-(5-benzo(1,3)dioxol-5-yl-4-pyridin-2-yl-1H-imidazol-2-yl)benzamide] results in decreased expression of CD47 mRNA (PMID 27188386)
- [NOG protein co-treated with Valproic Acid co-treated with dorsomorphin co-treated with 4-(5-benzo(1,3)dioxol-5-yl-4-pyridin-2-yl-1H-imidazol-2-yl)benzamide] results in increased expression of CD47 mRNA (PMID 27188386)
- [NOG protein co-treated with Panobinostat co-treated with dorsomorphin co-treated with 4-(5-benzo(1,3)dioxol-5-yl-4-pyridin-2-yl-1H-imidazol-2-yl)benzamide] results in increased expression of CD52 mRNA (PMID 27188386)
- [NOG protein co-treated with Vorinostat co-treated with dorsomorphin co-treated with 4-(5-benzo(1,3)dioxol-5-yl-4-pyridin-2-yl-1H-imidazol-2-yl)benzamide] results in increased expression of CD52 mRNA (PMID 27188386)
- [NOG protein co-treated with Panobinostat co-treated with dorsomorphin co-treated with 4-(5-benzo(1,3)dioxol-5-yl-4-pyridin-2-yl-1H-imidazol-2-yl)benzamide] results in increased expression of CD55 mRNA (PMID 27188386)
- [NOG protein co-treated with Valproic Acid co-treated with dorsomorphin co-treated with 4-(5-benzo(1,3)dioxol-5-yl-4-pyridin-2-yl-1H-imidazol-2-yl)benzamide] results in increased expression of CD55 mRNA (PMID 27188386)
- [NOG protein co-treated with entinostat co-treated with dorsomorphin co-treated with 4-(5-benzo(1,3)dioxol-5-yl-4-pyridin-2-yl-1H-imidazol-2-yl)benzamide] results in increased expression of CD58 mRNA (PMID 27188386)
- [NOG protein co-treated with Phenylmercuric Acetate co-treated with dorsomorphin co-treated with 4-(5-benzo(1,3)dioxol-5-yl-4-pyridin-2-yl-1H-imidazol-2-yl)benzamide] results in increased expression of CD58 mRNA (PMID 27188386)
- [NOG protein co-treated with Valproic Acid co-treated with dorsomorphin co-treated with 4-(5-benzo(1,3)dioxol-5-yl-4-pyridin-2-yl-1H-imidazol-2-yl)benzamide] results in increased expression of CD58 mRNA (PMID 27188386)
- [LDN 193189 co-treated with 4-(5-benzo(1,3)dioxol-5-yl-4-pyridin-2-yl-1H-imidazol-2-yl)benzamide co-treated with FGF2 protein] results in increased expression of CD59 protein (PMID 37664457)
- [NOG protein co-treated with Phenylmercuric Acetate co-treated with dorsomorphin co-treated with 4-(5-benzo(1,3)dioxol-5-yl-4-pyridin-2-yl-1H-imidazol-2-yl)benzamide] results in increased expression of CD59 mRNA (PMID 27188386)
- [NOG protein co-treated with Phenylmercuric Acetate co-treated with dorsomorphin co-treated with 4-(5-benzo(1,3)dioxol-5-yl-4-pyridin-2-yl-1H-imidazol-2-yl)benzamide] results in increased expression of CD63 mRNA (PMID 27188386)
- [NOG protein co-treated with Panobinostat co-treated with dorsomorphin co-treated with 4-(5-benzo(1,3)dioxol-5-yl-4-pyridin-2-yl-1H-imidazol-2-yl)benzamide] results in increased expression of CD74 mRNA (PMID 27188386)
- [NOG protein co-treated with Valproic Acid co-treated with dorsomorphin co-treated with 4-(5-benzo(1,3)dioxol-5-yl-4-pyridin-2-yl-1H-imidazol-2-yl)benzamide] results in decreased expression of CD82 mRNA (PMID 27188386)
- [NOG protein co-treated with belinostat co-treated with dorsomorphin co-treated with 4-(5-benzo(1,3)dioxol-5-yl-4-pyridin-2-yl-1H-imidazol-2-yl)benzamide] results in increased expression of CD9 mRNA (PMID 27188386)
- [NOG protein co-treated with entinostat co-treated with dorsomorphin co-treated with 4-(5-benzo(1,3)dioxol-5-yl-4-pyridin-2-yl-1H-imidazol-2-yl)benzamide] results in increased expression of CD9 mRNA (PMID 27188386)
- [NOG protein co-treated with mercuric bromide co-treated with dorsomorphin co-treated with 4-(5-benzo(1,3)dioxol-5-yl-4-pyridin-2-yl-1H-imidazol-2-yl)benzamide] results in increased expression of CD9 mRNA (PMID 27188386)
- [NOG protein co-treated with methylmercuric chloride co-treated with dorsomorphin co-treated with 4-(5-benzo(1,3)dioxol-5-yl-4-pyridin-2-yl-1H-imidazol-2-yl)benzamide] results in increased expression of CD9 mRNA (PMID 27188386)
- [NOG protein co-treated with Panobinostat co-treated with dorsomorphin co-treated with 4-(5-benzo(1,3)dioxol-5-yl-4-pyridin-2-yl-1H-imidazol-2-yl)benzamide] results in increased expression of CD9 mRNA (PMID 27188386)
- [NOG protein co-treated with Phenylmercuric Acetate co-treated with dorsomorphin co-treated with 4-(5-benzo(1,3)dioxol-5-yl-4-pyridin-2-yl-1H-imidazol-2-yl)benzamide] results in increased expression of CD9 mRNA (PMID 27188386)
- [NOG protein co-treated with trichostatin A co-treated with dorsomorphin co-treated with 4-(5-benzo(1,3)dioxol-5-yl-4-pyridin-2-yl-1H-imidazol-2-yl)benzamide] results in increased expression of CD9 mRNA (PMID 27188386)
- [NOG protein co-treated with Valproic Acid co-treated with dorsomorphin co-treated with 4-(5-benzo(1,3)dioxol-5-yl-4-pyridin-2-yl-1H-imidazol-2-yl)benzamide] results in increased expression of CD9 mRNA (PMID 27188386)
- [NOG protein co-treated with Vorinostat co-treated with dorsomorphin co-treated with 4-(5-benzo(1,3)dioxol-5-yl-4-pyridin-2-yl-1H-imidazol-2-yl)benzamide] results in increased expression of CD9 mRNA (PMID 27188386)
- [NOG protein co-treated with Phenylmercuric Acetate co-treated with dorsomorphin co-treated with 4-(5-benzo(1,3)dioxol-5-yl-4-pyridin-2-yl-1H-imidazol-2-yl)benzamide] results in decreased expression of CD93 mRNA (PMID 27188386)
- [LDN 193189 co-treated with 4-(5-benzo(1,3)dioxol-5-yl-4-pyridin-2-yl-1H-imidazol-2-yl)benzamide co-treated with FGF2 protein] results in increased expression of CD99 protein (PMID 37664457)
- [NOG protein co-treated with Phenylmercuric Acetate co-treated with dorsomorphin co-treated with 4-(5-benzo(1,3)dioxol-5-yl-4-pyridin-2-yl-1H-imidazol-2-yl)benzamide] results in increased expression of CD99 mRNA (PMID 27188386)
- [NOG protein co-treated with trichostatin A co-treated with dorsomorphin co-treated with 4-(5-benzo(1,3)dioxol-5-yl-4-pyridin-2-yl-1H-imidazol-2-yl)benzamide] results in increased expression of CD99 mRNA (PMID 27188386)
- [NOG protein co-treated with Valproic Acid co-treated with dorsomorphin co-treated with 4-(5-benzo(1,3)dioxol-5-yl-4-pyridin-2-yl-1H-imidazol-2-yl)benzamide] results in increased expression of CD99 mRNA (PMID 27188386)
- [NOG protein co-treated with entinostat co-treated with dorsomorphin co-treated with 4-(5-benzo(1,3)dioxol-5-yl-4-pyridin-2-yl-1H-imidazol-2-yl)benzamide] results in decreased expression of CD99L2 mRNA (PMID 27188386)
- [NOG protein co-treated with Valproic Acid co-treated with dorsomorphin co-treated with 4-(5-benzo(1,3)dioxol-5-yl-4-pyridin-2-yl-1H-imidazol-2-yl)benzamide] results in decreased expression of CD99L2 mRNA (PMID 27188386)
- [NOG protein co-treated with entinostat co-treated with dorsomorphin co-treated with 4-(5-benzo(1,3)dioxol-5-yl-4-pyridin-2-yl-1H-imidazol-2-yl)benzamide] results in increased expression of CDA mRNA (PMID 27188386)
- [NOG protein co-treated with Phenylmercuric Acetate co-treated with dorsomorphin co-treated with 4-(5-benzo(1,3)dioxol-5-yl-4-pyridin-2-yl-1H-imidazol-2-yl)benzamide] results in decreased expression of CDA mRNA (PMID 27188386)
- [NOG protein co-treated with Valproic Acid co-treated with dorsomorphin co-treated with 4-(5-benzo(1,3)dioxol-5-yl-4-pyridin-2-yl-1H-imidazol-2-yl)benzamide] results in increased expression of CDA mRNA (PMID 27188386)
- [NOG protein co-treated with Valproic Acid co-treated with dorsomorphin co-treated with 4-(5-benzo(1,3)dioxol-5-yl-4-pyridin-2-yl-1H-imidazol-2-yl)benzamide] results in increased expression of CDADC1 mRNA (PMID 27188386)
- [NOG protein co-treated with entinostat co-treated with dorsomorphin co-treated with 4-(5-benzo(1,3)dioxol-5-yl-4-pyridin-2-yl-1H-imidazol-2-yl)benzamide] results in decreased expression of CDC14A mRNA (PMID 27188386)
- [NOG protein co-treated with Phenylmercuric Acetate co-treated with dorsomorphin co-treated with 4-(5-benzo(1,3)dioxol-5-yl-4-pyridin-2-yl-1H-imidazol-2-yl)benzamide] results in decreased expression of CDC14A mRNA (PMID 27188386)
- [NOG protein co-treated with trichostatin A co-treated with dorsomorphin co-treated with 4-(5-benzo(1,3)dioxol-5-yl-4-pyridin-2-yl-1H-imidazol-2-yl)benzamide] results in decreased expression of CDC14A mRNA (PMID 27188386)
- [NOG protein co-treated with Valproic Acid co-treated with dorsomorphin co-treated with 4-(5-benzo(1,3)dioxol-5-yl-4-pyridin-2-yl-1H-imidazol-2-yl)benzamide] results in decreased expression of CDC14A mRNA (PMID 27188386)
- [NOG protein co-treated with mercuric bromide co-treated with dorsomorphin co-treated with 4-(5-benzo(1,3)dioxol-5-yl-4-pyridin-2-yl-1H-imidazol-2-yl)benzamide] results in increased expression of CDC14B mRNA (PMID 27188386)
- [NOG protein co-treated with p-Chloromercuribenzoic Acid co-treated with dorsomorphin co-treated with 4-(5-benzo(1,3)dioxol-5-yl-4-pyridin-2-yl-1H-imidazol-2-yl)benzamide] results in increased expression of CDC14B mRNA (PMID 27188386)
- [NOG protein co-treated with Phenylmercuric Acetate co-treated with dorsomorphin co-treated with 4-(5-benzo(1,3)dioxol-5-yl-4-pyridin-2-yl-1H-imidazol-2-yl)benzamide] results in increased expression of CDC14B mRNA (PMID 27188386)
- [LDN 193189 co-treated with 4-(5-benzo(1,3)dioxol-5-yl-4-pyridin-2-yl-1H-imidazol-2-yl)benzamide co-treated with EGF protein co-treated with FGF2 protein] results in decreased expression of CDC20 mRNA (PMID 34480604)
- [NOG protein co-treated with trichostatin A co-treated with dorsomorphin co-treated with 4-(5-benzo(1,3)dioxol-5-yl-4-pyridin-2-yl-1H-imidazol-2-yl)benzamide] results in decreased expression of CDC25C mRNA (PMID 27188386)
- [NOG protein co-treated with trichostatin A co-treated with dorsomorphin co-treated with 4-(5-benzo(1,3)dioxol-5-yl-4-pyridin-2-yl-1H-imidazol-2-yl)benzamide] results in decreased expression of CDC27 mRNA (PMID 27188386)
- [LDN 193189 co-treated with 4-(5-benzo(1,3)dioxol-5-yl-4-pyridin-2-yl-1H-imidazol-2-yl)benzamide co-treated with FGF2 protein] results in decreased expression of CDC37 protein (PMID 37664457)
- [NOG protein co-treated with trichostatin A co-treated with dorsomorphin co-treated with 4-(5-benzo(1,3)dioxol-5-yl-4-pyridin-2-yl-1H-imidazol-2-yl)benzamide] results in decreased expression of CDC40 mRNA (PMID 27188386)
- [LDN 193189 co-treated with 4-(5-benzo(1,3)dioxol-5-yl-4-pyridin-2-yl-1H-imidazol-2-yl)benzamide co-treated with FGF2 protein] results in increased expression of CDC42 protein (PMID 37664457)
- [NOG protein co-treated with p-Chloromercuribenzoic Acid co-treated with dorsomorphin co-treated with 4-(5-benzo(1,3)dioxol-5-yl-4-pyridin-2-yl-1H-imidazol-2-yl)benzamide] results in increased expression of CDC42BPA mRNA (PMID 27188386)
- [NOG protein co-treated with Phenylmercuric Acetate co-treated with dorsomorphin co-treated with 4-(5-benzo(1,3)dioxol-5-yl-4-pyridin-2-yl-1H-imidazol-2-yl)benzamide] results in increased expression of CDC42EP2 mRNA (PMID 27188386)
- [NOG protein co-treated with Panobinostat co-treated with dorsomorphin co-treated with 4-(5-benzo(1,3)dioxol-5-yl-4-pyridin-2-yl-1H-imidazol-2-yl)benzamide] results in decreased expression of CDC42EP3 mRNA (PMID 27188386)
- [NOG protein co-treated with Phenylmercuric Acetate co-treated with dorsomorphin co-treated with 4-(5-benzo(1,3)dioxol-5-yl-4-pyridin-2-yl-1H-imidazol-2-yl)benzamide] results in increased expression of CDC42EP3 mRNA (PMID 27188386)
- [NOG protein co-treated with trichostatin A co-treated with dorsomorphin co-treated with 4-(5-benzo(1,3)dioxol-5-yl-4-pyridin-2-yl-1H-imidazol-2-yl)benzamide] results in decreased expression of CDC42EP3 mRNA (PMID 27188386)
- [NOG protein co-treated with Panobinostat co-treated with dorsomorphin co-treated with 4-(5-benzo(1,3)dioxol-5-yl-4-pyridin-2-yl-1H-imidazol-2-yl)benzamide] results in increased expression of CDC42EP5 mRNA (PMID 27188386)
- [NOG protein co-treated with Phenylmercuric Acetate co-treated with dorsomorphin co-treated with 4-(5-benzo(1,3)dioxol-5-yl-4-pyridin-2-yl-1H-imidazol-2-yl)benzamide] results in decreased expression of CDC42EP5 mRNA (PMID 27188386)
- [NOG protein co-treated with trichostatin A co-treated with dorsomorphin co-treated with 4-(5-benzo(1,3)dioxol-5-yl-4-pyridin-2-yl-1H-imidazol-2-yl)benzamide] results in increased expression of CDC42EP5 mRNA (PMID 27188386)
- [NOG protein co-treated with trichostatin A co-treated with dorsomorphin co-treated with 4-(5-benzo(1,3)dioxol-5-yl-4-pyridin-2-yl-1H-imidazol-2-yl)benzamide] results in decreased expression of CDC5L mRNA (PMID 27188386)
- [NOG protein co-treated with Phenylmercuric Acetate co-treated with dorsomorphin co-treated with 4-(5-benzo(1,3)dioxol-5-yl-4-pyridin-2-yl-1H-imidazol-2-yl)benzamide] results in decreased expression of CDC7 mRNA (PMID 27188386)
- [NOG protein co-treated with trichostatin A co-treated with dorsomorphin co-treated with 4-(5-benzo(1,3)dioxol-5-yl-4-pyridin-2-yl-1H-imidazol-2-yl)benzamide] results in decreased expression of CDC7 mRNA (PMID 27188386)
- [NOG protein co-treated with trichostatin A co-treated with dorsomorphin co-treated with 4-(5-benzo(1,3)dioxol-5-yl-4-pyridin-2-yl-1H-imidazol-2-yl)benzamide] results in decreased expression of CDCA2 mRNA (PMID 27188386)
- [NOG protein co-treated with trichostatin A co-treated with dorsomorphin co-treated with 4-(5-benzo(1,3)dioxol-5-yl-4-pyridin-2-yl-1H-imidazol-2-yl)benzamide] results in increased expression of CDCA7 mRNA (PMID 27188386)
- [NOG protein co-treated with Valproic Acid co-treated with dorsomorphin co-treated with 4-(5-benzo(1,3)dioxol-5-yl-4-pyridin-2-yl-1H-imidazol-2-yl)benzamide] results in increased expression of CDCA7 mRNA (PMID 27188386)
- [NOG protein co-treated with entinostat co-treated with dorsomorphin co-treated with 4-(5-benzo(1,3)dioxol-5-yl-4-pyridin-2-yl-1H-imidazol-2-yl)benzamide] results in increased expression of CDCA7L mRNA (PMID 27188386)
- [NOG protein co-treated with trichostatin A co-treated with dorsomorphin co-treated with 4-(5-benzo(1,3)dioxol-5-yl-4-pyridin-2-yl-1H-imidazol-2-yl)benzamide] results in increased expression of CDCA7L mRNA (PMID 27188386)
- [NOG protein co-treated with Valproic Acid co-treated with dorsomorphin co-treated with 4-(5-benzo(1,3)dioxol-5-yl-4-pyridin-2-yl-1H-imidazol-2-yl)benzamide] results in increased expression of CDCA7L mRNA (PMID 27188386)
- [NOG protein co-treated with Vorinostat co-treated with dorsomorphin co-treated with 4-(5-benzo(1,3)dioxol-5-yl-4-pyridin-2-yl-1H-imidazol-2-yl)benzamide] results in increased expression of CDCA7L mRNA (PMID 27188386)
- [NOG protein co-treated with entinostat co-treated with dorsomorphin co-treated with 4-(5-benzo(1,3)dioxol-5-yl-4-pyridin-2-yl-1H-imidazol-2-yl)benzamide] results in increased expression of CDCP1 mRNA (PMID 27188386)
- 4-(5-benzo(1,3)dioxol-5-yl-4-pyridin-2-yl-1H-imidazol-2-yl)benzamide inhibits the reaction [[Aluminum Chloride results in increased abundance of Aluminum] which results in decreased expression of CDH1 protein] (PMID 32437896)
- 4-(5-benzo(1,3)dioxol-5-yl-4-pyridin-2-yl-1H-imidazol-2-yl)benzamide inhibits the reaction [Cyclosporine results in decreased expression of CDH1 protein] (PMID 22416070)
- 4-(5-benzo(1,3)dioxol-5-yl-4-pyridin-2-yl-1H-imidazol-2-yl)benzamide inhibits the reaction [nickel monoxide results in decreased expression of CDH1 protein] (PMID 33547861)
- 4-(5-benzo(1,3)dioxol-5-yl-4-pyridin-2-yl-1H-imidazol-2-yl)benzamide inhibits the reaction [TGFB1 protein results in decreased expression of CDH1 protein] (PMID 22573546, 30609689)
- [LDN 193189 co-treated with 4-(5-benzo(1,3)dioxol-5-yl-4-pyridin-2-yl-1H-imidazol-2-yl)benzamide co-treated with FGF2 protein] results in decreased expression of CDH1 protein (PMID 37664457)
- [NOG protein co-treated with belinostat co-treated with dorsomorphin co-treated with 4-(5-benzo(1,3)dioxol-5-yl-4-pyridin-2-yl-1H-imidazol-2-yl)benzamide] results in increased expression of CDH1 mRNA (PMID 27188386)
- [NOG protein co-treated with entinostat co-treated with dorsomorphin co-treated with 4-(5-benzo(1,3)dioxol-5-yl-4-pyridin-2-yl-1H-imidazol-2-yl)benzamide] results in increased expression of CDH1 mRNA (PMID 27188386)
- [NOG protein co-treated with mercuric bromide co-treated with dorsomorphin co-treated with 4-(5-benzo(1,3)dioxol-5-yl-4-pyridin-2-yl-1H-imidazol-2-yl)benzamide] results in increased expression of CDH1 mRNA (PMID 27188386)
- [NOG protein co-treated with methylmercuric chloride co-treated with dorsomorphin co-treated with 4-(5-benzo(1,3)dioxol-5-yl-4-pyridin-2-yl-1H-imidazol-2-yl)benzamide] results in increased expression of CDH1 mRNA (PMID 27188386)
- [NOG protein co-treated with Panobinostat co-treated with dorsomorphin co-treated with 4-(5-benzo(1,3)dioxol-5-yl-4-pyridin-2-yl-1H-imidazol-2-yl)benzamide] results in increased expression of CDH1 mRNA (PMID 27188386)
- [NOG protein co-treated with Phenylmercuric Acetate co-treated with dorsomorphin co-treated with 4-(5-benzo(1,3)dioxol-5-yl-4-pyridin-2-yl-1H-imidazol-2-yl)benzamide] results in increased expression of CDH1 mRNA (PMID 27188386)
- [NOG protein co-treated with trichostatin A co-treated with dorsomorphin co-treated with 4-(5-benzo(1,3)dioxol-5-yl-4-pyridin-2-yl-1H-imidazol-2-yl)benzamide] results in increased expression of CDH1 mRNA (PMID 27188386)
- [NOG protein co-treated with Valproic Acid co-treated with dorsomorphin co-treated with 4-(5-benzo(1,3)dioxol-5-yl-4-pyridin-2-yl-1H-imidazol-2-yl)benzamide] results in increased expression of CDH1 mRNA (PMID 27188386)
- [NOG protein co-treated with Vorinostat co-treated with dorsomorphin co-treated with 4-(5-benzo(1,3)dioxol-5-yl-4-pyridin-2-yl-1H-imidazol-2-yl)benzamide] results in increased expression of CDH1 mRNA (PMID 27188386)
- [LDN 193189 co-treated with 4-(5-benzo(1,3)dioxol-5-yl-4-pyridin-2-yl-1H-imidazol-2-yl)benzamide co-treated with EGF protein co-treated with FGF2 protein] results in increased expression of CDH10 mRNA (PMID 34480604)
- [NOG protein co-treated with mercuric bromide co-treated with dorsomorphin co-treated with 4-(5-benzo(1,3)dioxol-5-yl-4-pyridin-2-yl-1H-imidazol-2-yl)benzamide] results in increased expression of CDH10 mRNA (PMID 27188386)
- [NOG protein co-treated with Panobinostat co-treated with dorsomorphin co-treated with 4-(5-benzo(1,3)dioxol-5-yl-4-pyridin-2-yl-1H-imidazol-2-yl)benzamide] results in increased expression of CDH10 mRNA (PMID 27188386)
- [NOG protein co-treated with Phenylmercuric Acetate co-treated with dorsomorphin co-treated with 4-(5-benzo(1,3)dioxol-5-yl-4-pyridin-2-yl-1H-imidazol-2-yl)benzamide] results in increased expression of CDH10 mRNA (PMID 27188386)
- [NOG protein co-treated with Valproic Acid co-treated with dorsomorphin co-treated with 4-(5-benzo(1,3)dioxol-5-yl-4-pyridin-2-yl-1H-imidazol-2-yl)benzamide] results in increased expression of CDH10 mRNA (PMID 27188386)
- [NOG protein co-treated with entinostat co-treated with dorsomorphin co-treated with 4-(5-benzo(1,3)dioxol-5-yl-4-pyridin-2-yl-1H-imidazol-2-yl)benzamide] results in decreased expression of CDH11 mRNA (PMID 27188386)
- [NOG protein co-treated with p-Chloromercuribenzoic Acid co-treated with dorsomorphin co-treated with 4-(5-benzo(1,3)dioxol-5-yl-4-pyridin-2-yl-1H-imidazol-2-yl)benzamide] results in decreased expression of CDH11 mRNA (PMID 27188386)
- [NOG protein co-treated with mercuric bromide co-treated with dorsomorphin co-treated with 4-(5-benzo(1,3)dioxol-5-yl-4-pyridin-2-yl-1H-imidazol-2-yl)benzamide] results in increased expression of CDH13 mRNA (PMID 27188386)
- [NOG protein co-treated with Phenylmercuric Acetate co-treated with dorsomorphin co-treated with 4-(5-benzo(1,3)dioxol-5-yl-4-pyridin-2-yl-1H-imidazol-2-yl)benzamide] results in increased expression of CDH13 mRNA (PMID 27188386)
- [NOG protein co-treated with entinostat co-treated with dorsomorphin co-treated with 4-(5-benzo(1,3)dioxol-5-yl-4-pyridin-2-yl-1H-imidazol-2-yl)benzamide] results in increased expression of CDH18 mRNA (PMID 27188386)
- [NOG protein co-treated with Panobinostat co-treated with dorsomorphin co-treated with 4-(5-benzo(1,3)dioxol-5-yl-4-pyridin-2-yl-1H-imidazol-2-yl)benzamide] results in increased expression of CDH18 mRNA (PMID 27188386)
- [NOG protein co-treated with Phenylmercuric Acetate co-treated with dorsomorphin co-treated with 4-(5-benzo(1,3)dioxol-5-yl-4-pyridin-2-yl-1H-imidazol-2-yl)benzamide] results in increased expression of CDH18 mRNA (PMID 27188386)
- [NOG protein co-treated with Valproic Acid co-treated with dorsomorphin co-treated with 4-(5-benzo(1,3)dioxol-5-yl-4-pyridin-2-yl-1H-imidazol-2-yl)benzamide] results in increased expression of CDH18 mRNA (PMID 27188386)
- [NOG protein co-treated with Vorinostat co-treated with dorsomorphin co-treated with 4-(5-benzo(1,3)dioxol-5-yl-4-pyridin-2-yl-1H-imidazol-2-yl)benzamide] results in increased expression of CDH18 mRNA (PMID 27188386)
- 4-(5-benzo(1,3)dioxol-5-yl-4-pyridin-2-yl-1H-imidazol-2-yl)benzamide inhibits the reaction [TGFB1 protein results in increased expression of CDH2 protein] (PMID 30609689)
- [NOG protein co-treated with entinostat co-treated with dorsomorphin co-treated with 4-(5-benzo(1,3)dioxol-5-yl-4-pyridin-2-yl-1H-imidazol-2-yl)benzamide] results in decreased expression of CDH2 mRNA (PMID 27188386)
- [NOG protein co-treated with Panobinostat co-treated with dorsomorphin co-treated with 4-(5-benzo(1,3)dioxol-5-yl-4-pyridin-2-yl-1H-imidazol-2-yl)benzamide] results in decreased expression of CDH2 mRNA (PMID 27188386)
- [NOG protein co-treated with Phenylmercuric Acetate co-treated with dorsomorphin co-treated with 4-(5-benzo(1,3)dioxol-5-yl-4-pyridin-2-yl-1H-imidazol-2-yl)benzamide] results in decreased expression of CDH2 mRNA (PMID 27188386)
- [NOG protein co-treated with trichostatin A co-treated with dorsomorphin co-treated with 4-(5-benzo(1,3)dioxol-5-yl-4-pyridin-2-yl-1H-imidazol-2-yl)benzamide] results in decreased expression of CDH2 mRNA (PMID 27188386)
- [NOG protein co-treated with Valproic Acid co-treated with dorsomorphin co-treated with 4-(5-benzo(1,3)dioxol-5-yl-4-pyridin-2-yl-1H-imidazol-2-yl)benzamide] results in decreased expression of CDH2 mRNA (PMID 27188386)
- [NOG protein co-treated with Phenylmercuric Acetate co-treated with dorsomorphin co-treated with 4-(5-benzo(1,3)dioxol-5-yl-4-pyridin-2-yl-1H-imidazol-2-yl)benzamide] results in decreased expression of CDH23 mRNA (PMID 27188386)
- [NOG protein co-treated with Valproic Acid co-treated with dorsomorphin co-treated with 4-(5-benzo(1,3)dioxol-5-yl-4-pyridin-2-yl-1H-imidazol-2-yl)benzamide] results in increased expression of CDH23 mRNA (PMID 27188386)
- [NOG protein co-treated with belinostat co-treated with dorsomorphin co-treated with 4-(5-benzo(1,3)dioxol-5-yl-4-pyridin-2-yl-1H-imidazol-2-yl)benzamide] results in increased expression of CDH3 mRNA (PMID 27188386)
- [NOG protein co-treated with entinostat co-treated with dorsomorphin co-treated with 4-(5-benzo(1,3)dioxol-5-yl-4-pyridin-2-yl-1H-imidazol-2-yl)benzamide] results in increased expression of CDH3 mRNA (PMID 27188386)
- [NOG protein co-treated with mercuric bromide co-treated with dorsomorphin co-treated with 4-(5-benzo(1,3)dioxol-5-yl-4-pyridin-2-yl-1H-imidazol-2-yl)benzamide] results in increased expression of CDH3 mRNA (PMID 27188386)
- [NOG protein co-treated with Panobinostat co-treated with dorsomorphin co-treated with 4-(5-benzo(1,3)dioxol-5-yl-4-pyridin-2-yl-1H-imidazol-2-yl)benzamide] results in increased expression of CDH3 mRNA (PMID 27188386)
- [NOG protein co-treated with Phenylmercuric Acetate co-treated with dorsomorphin co-treated with 4-(5-benzo(1,3)dioxol-5-yl-4-pyridin-2-yl-1H-imidazol-2-yl)benzamide] results in increased expression of CDH3 mRNA (PMID 27188386)
- [NOG protein co-treated with trichostatin A co-treated with dorsomorphin co-treated with 4-(5-benzo(1,3)dioxol-5-yl-4-pyridin-2-yl-1H-imidazol-2-yl)benzamide] results in increased expression of CDH3 mRNA (PMID 27188386)
- [NOG protein co-treated with Valproic Acid co-treated with dorsomorphin co-treated with 4-(5-benzo(1,3)dioxol-5-yl-4-pyridin-2-yl-1H-imidazol-2-yl)benzamide] results in increased expression of CDH3 mRNA (PMID 27188386)
- [NOG protein co-treated with Phenylmercuric Acetate co-treated with dorsomorphin co-treated with 4-(5-benzo(1,3)dioxol-5-yl-4-pyridin-2-yl-1H-imidazol-2-yl)benzamide] results in increased expression of CDH5 mRNA (PMID 27188386)
- [NOG protein co-treated with Valproic Acid co-treated with dorsomorphin co-treated with 4-(5-benzo(1,3)dioxol-5-yl-4-pyridin-2-yl-1H-imidazol-2-yl)benzamide] results in increased expression of CDH5 mRNA (PMID 27188386)
- [NOG protein co-treated with mercuric bromide co-treated with dorsomorphin co-treated with 4-(5-benzo(1,3)dioxol-5-yl-4-pyridin-2-yl-1H-imidazol-2-yl)benzamide] results in increased expression of CDH6 mRNA (PMID 27188386)
- [NOG protein co-treated with methylmercuric chloride co-treated with dorsomorphin co-treated with 4-(5-benzo(1,3)dioxol-5-yl-4-pyridin-2-yl-1H-imidazol-2-yl)benzamide] results in increased expression of CDH6 mRNA (PMID 27188386)
- [NOG protein co-treated with p-Chloromercuribenzoic Acid co-treated with dorsomorphin co-treated with 4-(5-benzo(1,3)dioxol-5-yl-4-pyridin-2-yl-1H-imidazol-2-yl)benzamide] results in increased expression of CDH6 mRNA (PMID 27188386)
- [NOG protein co-treated with Phenylmercuric Acetate co-treated with dorsomorphin co-treated with 4-(5-benzo(1,3)dioxol-5-yl-4-pyridin-2-yl-1H-imidazol-2-yl)benzamide] results in increased expression of CDH6 mRNA (PMID 27188386)
- [NOG protein co-treated with trichostatin A co-treated with dorsomorphin co-treated with 4-(5-benzo(1,3)dioxol-5-yl-4-pyridin-2-yl-1H-imidazol-2-yl)benzamide] results in increased expression of CDH6 mRNA (PMID 27188386)
- [NOG protein co-treated with Valproic Acid co-treated with dorsomorphin co-treated with 4-(5-benzo(1,3)dioxol-5-yl-4-pyridin-2-yl-1H-imidazol-2-yl)benzamide] results in increased expression of CDH6 mRNA (PMID 27188386)
- [NOG protein co-treated with Vorinostat co-treated with dorsomorphin co-treated with 4-(5-benzo(1,3)dioxol-5-yl-4-pyridin-2-yl-1H-imidazol-2-yl)benzamide] results in increased expression of CDH6 mRNA (PMID 27188386)
- [NOG protein co-treated with mercuric bromide co-treated with dorsomorphin co-treated with 4-(5-benzo(1,3)dioxol-5-yl-4-pyridin-2-yl-1H-imidazol-2-yl)benzamide] results in decreased expression of CDH7 mRNA (PMID 27188386)
- [NOG protein co-treated with p-Chloromercuribenzoic Acid co-treated with dorsomorphin co-treated with 4-(5-benzo(1,3)dioxol-5-yl-4-pyridin-2-yl-1H-imidazol-2-yl)benzamide] results in decreased expression of CDH7 mRNA (PMID 27188386)
- [NOG protein co-treated with Valproic Acid co-treated with dorsomorphin co-treated with 4-(5-benzo(1,3)dioxol-5-yl-4-pyridin-2-yl-1H-imidazol-2-yl)benzamide] results in increased expression of CDH7 mRNA (PMID 27188386)
- [NOG protein co-treated with entinostat co-treated with dorsomorphin co-treated with 4-(5-benzo(1,3)dioxol-5-yl-4-pyridin-2-yl-1H-imidazol-2-yl)benzamide] results in decreased expression of CDH8 mRNA (PMID 27188386)
- [NOG protein co-treated with Panobinostat co-treated with dorsomorphin co-treated with 4-(5-benzo(1,3)dioxol-5-yl-4-pyridin-2-yl-1H-imidazol-2-yl)benzamide] results in decreased expression of CDH8 mRNA (PMID 27188386)
- [NOG protein co-treated with Phenylmercuric Acetate co-treated with dorsomorphin co-treated with 4-(5-benzo(1,3)dioxol-5-yl-4-pyridin-2-yl-1H-imidazol-2-yl)benzamide] results in increased expression of CDH8 mRNA (PMID 27188386)
- [NOG protein co-treated with trichostatin A co-treated with dorsomorphin co-treated with 4-(5-benzo(1,3)dioxol-5-yl-4-pyridin-2-yl-1H-imidazol-2-yl)benzamide] results in decreased expression of CDH8 mRNA (PMID 27188386)
- [NOG protein co-treated with Valproic Acid co-treated with dorsomorphin co-treated with 4-(5-benzo(1,3)dioxol-5-yl-4-pyridin-2-yl-1H-imidazol-2-yl)benzamide] results in decreased expression of CDH8 mRNA (PMID 27188386)
- [NOG protein co-treated with entinostat co-treated with dorsomorphin co-treated with 4-(5-benzo(1,3)dioxol-5-yl-4-pyridin-2-yl-1H-imidazol-2-yl)benzamide] results in increased expression of CDH9 mRNA (PMID 27188386)
- [NOG protein co-treated with mercuric bromide co-treated with dorsomorphin co-treated with 4-(5-benzo(1,3)dioxol-5-yl-4-pyridin-2-yl-1H-imidazol-2-yl)benzamide] results in decreased expression of CDH9 mRNA (PMID 27188386)
- [NOG protein co-treated with p-Chloromercuribenzoic Acid co-treated with dorsomorphin co-treated with 4-(5-benzo(1,3)dioxol-5-yl-4-pyridin-2-yl-1H-imidazol-2-yl)benzamide] results in decreased expression of CDH9 mRNA (PMID 27188386)
- [NOG protein co-treated with trichostatin A co-treated with dorsomorphin co-treated with 4-(5-benzo(1,3)dioxol-5-yl-4-pyridin-2-yl-1H-imidazol-2-yl)benzamide] results in increased expression of CDH9 mRNA (PMID 27188386)
- [NOG protein co-treated with Vorinostat co-treated with dorsomorphin co-treated with 4-(5-benzo(1,3)dioxol-5-yl-4-pyridin-2-yl-1H-imidazol-2-yl)benzamide] results in increased expression of CDH9 mRNA (PMID 27188386)
- [NOG protein co-treated with Phenylmercuric Acetate co-treated with dorsomorphin co-treated with 4-(5-benzo(1,3)dioxol-5-yl-4-pyridin-2-yl-1H-imidazol-2-yl)benzamide] results in decreased expression of CDHR1 mRNA (PMID 27188386)
- [NOG protein co-treated with Valproic Acid co-treated with dorsomorphin co-treated with 4-(5-benzo(1,3)dioxol-5-yl-4-pyridin-2-yl-1H-imidazol-2-yl)benzamide] results in decreased expression of CDHR1 mRNA (PMID 27188386)
- [NOG protein co-treated with entinostat co-treated with dorsomorphin co-treated with 4-(5-benzo(1,3)dioxol-5-yl-4-pyridin-2-yl-1H-imidazol-2-yl)benzamide] results in decreased expression of CDK12 mRNA (PMID 27188386)
- [NOG protein co-treated with Valproic Acid co-treated with dorsomorphin co-treated with 4-(5-benzo(1,3)dioxol-5-yl-4-pyridin-2-yl-1H-imidazol-2-yl)benzamide] results in decreased expression of CDK12 mRNA (PMID 27188386)
